# LRCH2
Organism: Homo sapiens
Identifier: Q5VUJ6
Protein name: Leucine-rich repeat and calponin homology domain-containing protein 2

Regulation collected from pathway and interaction resources:
Binding partners, no direction known: DOCK8 [HINT, IntAct; PMID 24255178, 32203420, 33961781]

Intercellular roles and location: intracellular